Pathway figure: circBTBD7 Promotes Immature Porcine Sertoli Cell Growth through Modulating miR-24-3p/MAPK7 Axis to Inactivate p38 MAPK Signaling Pathway
Paper: circBTBD7 Promotes Immature Porcine Sertoli Cell Growth through Modulating miR-24-3p/MAPK7 Axis to Inactivate p38 MAPK Signaling Pathway. Qiao Bian, et al. Int J Mol Sci. 2021 Sep;22(17):9385. PMC8431111, F10
Automatic matches of the figure's words to Homo sapiens gene names (unchecked): BTBD7, AGO2, MAPK7
Automatic matches of the figure's words to Mus musculus gene names (unchecked): Btbd7, Ago2, Mapk7

Caption: Model of the main finding in the present study. circBTBD7 promoted proliferation and suppressed apoptosis in immature porcine Sertoli cells through modulating miR-24-3p/MAPK7 axis to inactivate p38 MAPK signaling pathway.
